Organism: Homo sapiens
Cofactors: Calcium
EC: 3.1.1.4

Reactions catalysed:
PC(16:0/16:0) => Arachidonic acid

Function:
Thought to participate in the regulation of the phospholipid metabolism in biomembranes including eicosanoid biosynthesis. Catalyzes the calcium-dependent hydrolysis of the 2-acyl groups in 3-sn-phosphoglycerides.

Enzyme or complex: Phospholipase A2, membrane associated (PLA2G2A, UniProt P14555)